Figure depicts the bradykinin pathway involving activation of factor XII (FXIIa), which converts prekallikrein to kallikrein
Hereditary Angioedema With Normal C1 Esterase Inhibitor: A Case of a Late Diagnosis in a 48-Year-Old Male. Alexander Muacevic, et al. Cureus. 2025 Oct 3;17(10). PMC12579791, F3

C1 esterase inhibitor (C1-INH) regulates the pathway by inhibiting both this conversion and the subsequent formation of bradykinin. Bradykinin promotes vasodilation and increases vascular permeability through the release of nitric oxide and prostaglandin E2 (PGE2).Figure created by © Natalie Elazar, in BioRender [10], using information from [7]
